A compound

[Properties]
- Formula: C22H30N2O3
- Exact mass: 370.2256
- Mol weight: 370.4852

Name of this compound: Compound III(S)
KEGG compound C06495
Also called: 5-(7-(4-(4-Ethyl-4,5-dihydrooxazol-2-yl)phenoxy)heptyl)-3-methylisoxazole

[Cross-references]
- PubChem: 8726
- ChEBI: 3845
- NIKKAJI: J470.569F
